Reaction: ATP + Dephospho-CoA <-> ADP + Coenzyme A (SABIO-RK)

Escherichia coli: dephospho-CoA kinase (EC 2.7.1.24).
  ATP + Dephospho-CoA => ADP + Coenzyme A; rate law Sequential; recombinant; pH 8.5, 25 °C; concentration(Dephospho-CoA) 0 to 0.0004 M, concentration(ATP) 0.01 M, Km(Dephospho-CoA) 0.00074 M
  Dephospho-CoA + ATP => Coenzyme A + ADP; rate law Sequential; recombinant; pH 8.5, 25 °C; concentration(Dephospho-CoA) 0.0004 M, concentration(ATP) 0 to 0.01 M, Km(ATP) 0.00014 M
Escherichia coli: dephospho-CoA kinase (EC 2.7.1.24). Source: The antibiotic activity of N-pentylpantothenamide results from its conversion to ethyldethia-coenzyme a, a coenzyme a antimetabolite (PMID 12372838).
  ATP + Dephospho-CoA => ADP + Coenzyme A; rate law Michaelis-Menten; recombinant; pH 7.6, 25 °C; kcat 4.01 ± 0.24 s^-1, concentration(unknown compound) 0.01 mg/ml, Km(Dephospho-CoA) 0.000645 ± 0.000115 M, concentration(Dephospho-CoA) 0.00013 to 0.002 M, kcat/Km(Dephospho-CoA) 6220 ± 1180 M^-1 s^-1, concentration(ATP) 0.005 M
Homo sapiens: dephospho-CoA kinase (EC 2.7.1.24), COASY (Q13057). Source: Complete reconstitution of the human coenzyme A biosynthetic pathway via comparative genomics (PMID 11923312).
  ATP + Dephospho-CoA => ADP + Coenzyme A; rate law Michaelis-Menten; recombinant; pH 8, 37 °C; concentration(Dephospho-CoA) 5e-06 to 0.0001 M, concentration(ATP) 0.001 M, kcat 12.2 ± 0.25 s^-1, kcat/Km(Dephospho-CoA) 7.3e+05 ± 9e+04 M^-1 s^-1, Km(Dephospho-CoA) 1.67e-05 ± 1.92e-06 M
  Dephospho-CoA + ATP => Coenzyme A + ADP; rate law Michaelis-Menten; recombinant; pH 8, 37 °C; kcat/Km(ATP) 4.1e+05 ± 8e+04 M^-1 s^-1, Km(ATP) 3.44e-05 ± 6.6e-06 M, concentration(ATP) 0 to 0.001 M, kcat 14.2 ± 0.59 s^-1, concentration(Dephospho-CoA) 0.1 M
Homo sapiens: dephospho-CoA kinase (EC 2.7.1.24), COASY (Q13057). Source: Identification and characterization of the gene encoding the human phosphopantetheine adenylyltransferase and dephospho-CoA kinase bifunctional enzyme (CoA synthase) (PMID 11994049).
  Dephospho-CoA + ATP => Coenzyme A + ADP; tissue Hep-G2 cell; recombinant; pH 8, 25 °C; Km(ATP) 0.000192 ± 1.4e-05 M, Vmax 8.517e-05 ± 2.5e-06 katal g^-1, concentration(Dephospho-CoA) 0 to 0.0001 M, Km(Dephospho-CoA) 5.2e-06 ± 1.5e-06 M, concentration(ATP) 0 to 0.001 M
Rattus norvegicus: dephospho-CoA kinase (EC 2.7.1.24), Dcakd (Q6AY55). Source: Mitochondrial pantetheinephosphate adenylyltransferase and dephospho-CoA kinase (PMID 6299733).
  Dephospho-CoA + ATP => Coenzyme A + ADP; tissue liver; cofactor Mg2+; pH 8.5, 30 °C; concentration(ATP) 0 to 0.01 M, Km(ATP) 0.0001 M, Km(Mg2+) 0.0005 M, concentration(Dephospho-CoA) 0 to 0.0002 M, Km(Dephospho-CoA) 1e-05 M, concentration(Mg2+) 0 to 0.002 M
  ATP + Dephospho-CoA => ADP + Coenzyme A; tissue liver; cofactor Mg2+; concentration(Mg2+) 0.002 M, concentration(ATP) 0.01 M, IC50(Coenzyme A) 0.001 M, concentration(Dephospho-CoA) 0.0002 M
Sus scrofa: dephospho-CoA kinase (EC 2.7.1.24).
  ATP + Dephospho-CoA => ADP + Coenzyme A; pH 8, 25 °C; Vmax 7.283e-05 ± 1.017e-05 katal g^-1, concentration(ATP) 0 to 0.001 M, Km(Dephospho-CoA) 4.1e-06 ± 1.4e-06 M, concentration(Dephospho-CoA) 0 to 0.0001 M, Km(ATP) 0.00033 ± 0.0001 M